A compound

Properties:
* Formula: C27H38N2O4
* Exact mass: 454.2832
* Mol weight: 454.60

Name of this compound: Verapamil
KEGG compound C07188

Comment:
* Same as: D02356

Cross-references:
* CAS: 52-53-9
* PubChem: 9397
* NIKKAJI: J4.132G
